YDR415C (SGD:S000002823)
Organism: Saccharomyces cerevisiae S288C
Type: Gene Ontology causal activity model

Annotated activities:
- YDR415C has no recorded biological process [no data found: GO_REF:0000015]
- YDR415C has zinc ion binding [automatically integrated combinatorial: PMID 30358795]
Other statements:
- YDR415C (located in fungal-type vacuole) [high throughput direct assay: PMID 26928762]